# T-box(Val) regulon

Organism: Deinococcus radiodurans R1
Source: RegPrecise 3
Regulator type: RNA regulatory element
Size: 2 genes in 1 operons
Method: comparative genomics reconstruction; positions are relative to the first gene's start codon

Regulated operons:
Operon DR0149-valS
  Element: GAGGGCAGCAGTGAC... at -154 (score 62.6)
  DR0149: Nudix dNTPase DR0149 (EC 3.6.1.-)
  valS (DR0148): Valyl-tRNA synthetase (EC 6.1.1.9)

Biological process: Amino acid metabolism
Effector: Val-tRNA
Regulator family: RF00230
Regulog: T-box(Val) - Deinococcus-Thermus
